FHL1 regulon (part 1 of 2)
Saccharomyces cerevisiae S288c, YEASTRACT+

Systematic name: YPR104C
Product: Fhl1p
Targets: 2381 genes: 939 with DNA binding evidence, 1741 with expression evidence, 299 with both
Sign: positive means that the factor raises the gene's expression

Chip-on-chip (direct evidence; Harbison 2004, PMID 15343339). Strain S288c. Genes bound (6):
SRO9, GFD2, DED81, YHR020W, ACO2, BUD19

Chip-on-chip (direct evidence; Harbison 2004, PMID 15343339). Strain S288c. Condition: YPD medium; mid-log phase. Genes bound (18):
UTP6, RPS18A, RPL37B, PLM2, SEH1, RPS21A, RPL8B, FPS1, RPL15A, YLR030W, FRE8, RPS0B, BUD20, RPL10, RPS28B, RPP0, RPS22B, FUN26

ChIP (direct evidence; Wade 2004, PMID 15616568). Strain S288c. Condition: YPD medium 39ºC (heat shock). Genes bound (6):
RPL27B, HYP2, RPL23B, RPL40A, RPL2B, RPS11B

ChIP (direct evidence; Wade 2004, PMID 15616568). Strain S288c. Condition: YPD. Genes bound (1):
RPL18B

ChIP (direct evidence; Rudra 2005, PMID 15692568). Strain S288c. Condition: Exponential cells cultivated in YPD growth medium. Genes bound (3):
RPL28, RPL7A, RPL3

ChIP (direct evidence; Rudra 2005, PMID 15692568). Strain S288c. Condition: Rapamycine stress; Exponential cells cultivated in YPD growth medium supplemented with rapamycine for 30 minutes. Genes bound (3):
RPL24A, RPS6A, RPL11A

ChIP (direct evidence; Rudra 2005, PMID 15692568). Strain S288c. Genes bound (1):
RPL30

ChIP (direct evidence; Hall 2006, PMID 16612005). Strain S288c. Condition: in vitro. Genes bound (4):
RPL27B, RPL40A, RPL2B, RPL18B

ChIP (direct evidence; Hall 2006, PMID 16612005). Strain S288c. Genes bound (1):
HYP2

ChIP (direct evidence; Kasahara 2007, PMID 17646381). Strain S288c. Condition: YPD. Genes bound (1):
RPL1B

Chip-on-chip (direct evidence; Kasahara 2007, PMID 17646381). Strain S288c. Genes bound (7):
PUP2, ADH3, RPL9B, YNCK0019W, YNCG0040C, tS(GCU)L, YNCG0018C

ChIP (direct evidence; Joo 2009, PMID 19853675). Strain S288c. Condition: YPD medium; mid-log phase. Genes bound (1):
RPS3

ChIP (direct evidence; Joo 2011, PMID 21183953). Strain S288c. Condition: SC medium; mid-log phase. Genes bound (3):
RPS3, RPL19B, RPS11B

ChIP (direct evidence; Xiao 2011, PMID 21924331). Strain S288c. Condition: YPD medium; mid-log phase. Genes bound (1):
HMO1

ChIP (direct evidence; Shi 2013, PMID 23589851). Strain S288c. Condition: Oxidative phase. Genes bound (3):
RPL33B, CLN3, RPS11B

ChIP (direct evidence; Knight 2014, PMID 25085421). Strain S288c. Condition: YPD. Genes bound (4):
RPS11A, RPL28, RPL30, RPS22B

RT-PCR - wt vs mutant promoter sequence (direct evidence; Fermi 2016, PMID 27016735). Strain S288c. Condition: YPD. Genes positively regulated (3):
RPP1A, RPL4B, RPS22B

EMSA (direct evidence; Fermi 2016, PMID 27016735). Strain S288c. Condition: in vitro. Genes bound (2):
RPL28, RPS28B

ChIP (direct evidence; Fermi 2016, PMID 27016735). Strain S288c. Condition: YPD. Genes bound (1):
RPL3

ChIP (direct evidence; Kim 2016, PMID 27321754). Strain S288c. Condition: Cells BY4741 ifh1 DELTA::loxP FHL1-3HA::kanMX6 p416-PIFH1-IFH1-13Myc-TADH1 and BY4741 ifh1 DELTA::loxP FHL1-3HA::kanMX6 p416-PIFH1-IFH1 T681A-13Myc-TADH1 were grown in YPD medium, and ChIP assay was performed with anti-Myc antibodies for detection of the association of  Fhl1-3HA at the RP gene promoters. Genes bound (7):
RPS18A, RPL2A, RPS2, RPL30, RPS22A, RPS31, RPL11A

ChIP-seq (direct evidence; Albert 2016, PMID 27818142). Strain S288c. Condition: Log-phase cells harvested at OD600 = 0.4–0.6 and DNA samples were prepared. Genes bound (1):
UTP22

ChIP (direct evidence; Tai 2017, PMID 28495531). Strain BY4743. Condition: YPD. Genes bound (2):
RNR1, RNR3

ChIP-seq (direct evidence; Kasahara 2020, PMID 32603360). Strain YKK1090. Condition: yeast extract-peptone-dextrose medium containing aureobasidin A (0.2 microg/mL) at 30.C, to mid-log phase. Genes bound (6):
GCN4, RPS25A, RPS5, RPL25, RPL18A, TEF1

Chip-on-chip (direct evidence; Lee 2002, PMID 12399584). Strain S288c. Condition: YPD medium; mid-log phase. Genes bound (235):
FLO9, YBR116C, TKL2, TEF2, TPS1, RPS6B, YPC1, NTC20, RPS9B, YBR190W, RPL21A, ARF1, RPL35A, VMA1, RPL41A, MRX19, ARF2, RPL35B, RPL41B, SRF1, STF1, RPP1B, RPS16B, RPL13A, RXT3,
RPL31A, RPS29B, TSR1, SES1, FYV1, RPS11A, AIM7, RPS13, RRG1, HOM2, ATO3, EFT2, MUS81, SYF1, RPL12B, RPS17B, ADA2, UTP6, RPS18A, UGO1, RPL27B, RPL37B, PLM2, RPL12A, GCN4,
YEL008W, RPL34A, ALD5, RPS24A, AST2, RPS8B, SLX8, RPL23B, COM2, RPS26B, RPL22B, MIL1, RPL2A, RPL29, RPS26A, YGL177W, RPL9A, MRM2, RPL1B, MON1, RPS2, VPS73, RPL28, YGK1, SEH1,
RPL24A, RPL30, RPS25A, TIM21, RPL26B, RPL11B, YGR117C, RPS23A, RPL24B, GPC1, RTA1, RPS0A, RPL8A, DUR3, RPS20, HSE1, RPL14B, DED81, RPS27B, ECM12, RPL42B, CHS7, RPS4B, MNL1, MLP2,
RPL40A, RPL16A, RPS24B, FAF1, RPL2B, SOP4, RPS14B, RPS22A, RPL39, ATG27, RPL17B, RPS21B, YJL135W, LCB3, IBA57, RPS5, RPS4A, YJR146W, HMS2, PRS1, RPL17A, APE2, RPS27A, SFT1, RPL14A,
TRM2, RPS21A, PRP16, RPL40B, MLP1, RPL8B, FPS1, RPL15A, YLR030W, FRE8, RPS0B, FRS1, RPL22A, BUD20, RPL10, GID11, SEC10, RPS31, TOS4, YLR184W, RPL37A, RED1, RPS28B, RPS30A, RPL38,
YLR326W, RPS25B, VRP1, YLR338W, RPP0, RPL26A, YLR366W, RPS22B, REH1, RPS29A, RPL31B, GAG1, RPS1A, VMA6, RPL6B, SST2, RPL6A, TEM1, RPS1B, RPS18B, YML6, RPS17A, ASC1, RPL13B, RPS16A,
MRPL24, RPL36A, RRP5, RPS10B, RPL20A, RPS19B, YNL179C, RPS3, RIA1, RPL42A, RPS7B, RPL16B, FKH2, RPL9B, YGK3, RPL25, RPS19A, RPL18A, RPS15, RPP2A, RKI1, RPS7A, PNS1, RPS30B, FYV12,
RPL33B, YOR292C, RPS10A, RPL20B, MSC6, GDS1, RPS12, RPL36B, ETL1, POC4, RPL33A, COX11, RPL5, RPS6A, RPS9A, YPL080C, RPL21B, PUF2, RPL43A, MRL1, TEF1, RPL11A, PRE2, NAT3, RPS23B,
FUN26, ROX3, RPL32, RPL23A, RPS8A, RPL19A, AAC3, TRR4, SNR17A, SNR63

Chip-on-chip (direct evidence; Harbison 2004, PMID 15343339). Strain S288c. Condition: SC medium; mid-log phase. Genes bound (204):
YBR116C, TKL2, TEF2, TPS1, RPS6B, NTC20, RPS9B, YBR190W, RPL21A, APE3, RPL35A, RPL41A, RPL35B, PPH21, SRF1, RPP1B, RPS16B, RPL13A, RXT3, RPL31A, RPS29B, TSR1, FYV1, RPS11A, RPS13,
ATO3, EFT2, RPL12B, RPS17B, ADA2, UGO1, RPL27B, RPL12A, PMP2, GTT3, GCN4, YEL008W, MIT1, RPL34A, RPS24A, DOT6, AST2, RPS8B, SLX8, RPL23B, COM2, RPS26B, MIL1, RPL2A, RPS26A,
YGL188C, RPL9A, MRM2, RPL1B, MON1, RPS2, VPS73, RPL28, RPL24A, RPL30, RPS25A, TIM21, RPL26B, RPL11B, YGR117C, RPS23A, RPL24B, GPC1, CCM1, RTA1, RPS0A, RPL8A, DUR3, RPS20, RPL14B,
RPS27B, ECM12, RPL42B, CHS7, RPS4B, MNL1, MLP2, RPL40A, RPL16A, RPS24B, YIL055C, YIL054W, GPP1, RPL2B, SOP4, RPS14B, RPS22A, RPL39, ATG27, RPL17B, RPS21B, YJL135W, LCB3, SOD1, ADO1,
RPS5, RPS4A, YJR146W, HMS2, RPL17A, RPS27A, SFT1, RPL14A, RPL40B, MLP1, LMO1, MMM1, RPL22A, SEC10, RPS31, TOS4, YLR184W, RPL37A, RPS30A, RPL38, YLR326W, RPS25B, RPL26A, REH1, RPS29A,
RPL31B, GAG1, RPS1A, VMA6, RPL6B, RPL6A, TEM1, RPS1B, MFT1, RPS18B, YML6, RPS17A, SEC59, AAC1, AEP1, ASC1, GID8, GAT2, RPL13B, RPS16A, RPL36A, ICY1, RRP5, RPS10B, RPL20A,
RPS19B, RPS3, RIA1, RPL42A, RPS7B, RPL16B, FKH2, RPL9B, TIM23, YGK3, RPL25, RPS19A, RPL18A, ZEO1, RPS15, RPP2A, RKI1, RPS7A, PNS1, RPS30B, FYV12, RPL33B, YOR292C, RPS10A, RPL20B,
TYE7, MSC6, GDS1, RPS12, ETL1, RPL33A, RPL5, RPS6A, MOT1, RPS9A, YPL080C, RPL21B, LCL1, PUF2, RPL43A, TEF1, RPL11A, PRE2, NAT3, RPS23B, ROX3, RPL32, RPL23A, RPS8A, YBL028C,
RPL19B, RPS11B, RPL19A, AAC3

Chip-on-chip (direct evidence; Wade 2004, PMID 15616568). Strain S288c. Condition: YPD. Genes bound (126):
RPL35A, RPL41B, SRF1, RPS16B, RPL13A, RXT3, RPL31A, UGO1, POL5, RPL12A, MIT1, RPS24A, AST2, RPS8B, SLX8, COM2, RPS26B, RPL22B, MIL1, RPL2A, RRT5, RPL29, RPS26A, RPL9A, MRM2,
RPL1B, MON1, RPS2, VPS73, RPL28, RPL24A, RPL30, TIM21, RPL26B, YGR117C, RPS23A, RPL24B, GPC1, RPL8A, RPL14B, RPL42B, CHS7, RPS4B, MNL1, MLP2, RPL16A, CSM2, RPS24B, SOP4, RPS14B,
RPS22A, RPL39, ATG27, RPL17B, RPS21B, YJL135W, RPS5, RPS4A, YJR146W, RPL17A, RPS27A, SFT1, RPL14A, RPS21A, RPL40B, MLP1, FPS1, FRE8, RPS0B, BUD20, RPL10, SEC10, RPS31, TOS4, YLR184W,
RPS28B, RPS30A, PEX30, RPL38, YLR326W, RPS25B, YLR338W, RPL26A, RPS22B, REH1, RPS29A, BDF1, YLR400W, RPL31B, GAG1, RPS1A, VMA6, RPL6B, RPL6A, TEM1, RPS1B, RPS18B, YML6, RPS17A, SEC59,
MRPL24, RRP5, RPS10B, RPL20A, RPS19B, YNL179C, RPS3, YGK3, RPL25, RPS19A, RPS15, RPP2A, RKI1, RPS7A, RPL33B, IRC13, DFR1, YOR292C, RPS10A, RPL20B, RPS12, RPL36B, RPL33A, YBL028C, RPL19B,
SNR57

Chip-on-chip (direct evidence; Kasahara 2007, PMID 17646381). Strain S288c. Condition: YPD. Genes bound (766):
CYC8, RAD16, TKL2, TEF2, TPS1, ICS2, AMN1, RPS6B, SMP1, NTC20, RPS9B, YBR190W, RPL21A, PGI1, YBR197C, DUR12, YBR209W, MET8, SDS24, PYC2, ROT2, OM14, THI2, VVS1, PDI1,
YCL041C, YCL042W, GLK1, GID7, SRO9, GFD2, GRX1, LSB5, LEU2, CIT2, YCR006C, RPS14A, IMG1, BUD23, YCR049C, ARE1, TVS1, YCR064C, BUD31, HCM1, TUP1, FMP45, YDL221W, CDC13, SEC31,
RPL35A, RPL41A, MRX19, DLD1, PAR32, ARF2, RPL35B, RPL41B, SRF1, STF1, RPP1B, YDL129W, HNT1, YDL124W, RPS16B, RPL13A, RXT3, RPL31A, YET3, YDL071C, BDF2, RPS29B, TSR1, PSA1, KNH1,
STP4, SIT4, SOK1, TRP1, FYV1, RPS11A, ENA1, RSM10, BAP3, HEM12, TPI1, IPT1, SNF11, SED1, YDR133C, CCW22, YDR154C, CPR1, RPA14, YDR157W, HOM2, ARG82, HMO1, SND1, YDR187C,
CCT6, UME6, MSS4, AHA1, YDR215C, ADR1, IVY1, COX20, HEM1, TRS23, VHS1, YAP6, SWM1, YDR274C, TLD1, PMP3, GIC2, TRR1, TRP4, ATO3, EFT2, RVS167, SAC7, RPT3, SXM1,
PDR15, SYF1, RPL12B, NPL3, YDR433W, RPS17B, ADA2, UTP6, RPS18A, YHP1, PPN1, UGO1, RPL27B, JIP4, YDR476C, RIB3, PAC11, SLD5, ITR1, RPL37B, PLM2, EMI2, GRH1, CIN8, PRB1,
SOM1, HHY1, PCM1, RPL12A, GLY1, YEL045C, IES6, GTA1, ANP1, UTR5, HYP2, TIM9, PMP2, GTT3, GCN4, YEL008W, MIT1, AFG3, SPC25, ISC1, SBH2, GPA2, ZRG8, YER034W, EDC2,
ACA1, SPO73, RPL34A, HMF1, ALD5, RPS24A, YOS1, PTP3, DOT6, PTC2, AST2, RPS8B, SLX8, RPL23B, COM2, RPS26B, YER137C, UBP5, FTR1, LSM5, UBP3, YER152C, PET122, OXA1, BEM2,
ECM32, BMH1, MOB2, RPL22B, MIL1, FRS2, GAT1, MDJ1, IGD1, YFR018C, FAB1, RPL2A, RRT5, RPL29, QCR6, PHO4, YFR035C, CDC26, EMP24, YGL199C, YIP4, RPS26A, YGL188C, COX4, PMR1,
CUP2, RAD54, SUT1, INO80, YGL149W, ARO2, RPL9A, RRT6, TIP20, SOH1, SCS3, MET13, MON1, RPS2, VPS73, RPL28, TOS8, RPL7A, HSF1, YGL072C, AFT1, RIM8, RPL24A, RPL30, PMA1,
VMA7, DPC29, RPS25A, IMO32, GSC2, YGR050C, YGR051C, FMP48, YGR067C, ART5, RPL11B, PIL1, YGR117C, RPS23A, TPO2, YGR139W, CBF2, RPL24B, GPC1, RTS3, ERG1, YGR176W, ATF2, RNR4, TDH3,
ADE3, RTA1, RPS0A, MGA1, ENO1, FOL2, HUA1, YGR269W, RPL8A, GUT1, YHL026C, SNF6, RIM4, DUR3, RPS20, HSE1, RPL14B, ERG11, SOD2, TDA3, RPL27A, DED81, YHR020W, RPS27B, ECM12,
YHR022C, MYO1, YHR033W, SRB2, NCP1, TRM5, PCL5, SPS100, YHR140W, RPL42B, CHS7, YAP1801, MPC2, SOL3, RPS4B, MNL1, GUT2, RRD1, MLP2, RPL40A, RPL16A, CSM2, SIM1, RPI1, RHO3,
XBP1, YIL100W, SGA1, RPS24B, RGI2, VHR1, YIL055C, YIL054W, GPP1, RPL34B, SYG1, MET30, FAF1, RPL2B, SOP4, RPS14B, RPS22A, RPL39, ATG27, RPL17B, HSP150, CIS3, INO1, YJL152W, SNA3,
YJL150W, DAS1, TIM17, RPS21B, LCB3, MRS3, NCA3, ASF1, YJL028W, YJL027C, RNR2, ILV3, ESS1, YJR018W, TES1, REC107, MIR1, BNA2, SOD1, ADO1, RSM7, YJR114W, YJR115W, IBA57, RPS5,
RPS4A, YJR146W, HMS2, BAT2, SOR1, MNN4, PTK1, PRS1, RPL17A, KDX1, APE2, RPS27A, YKL153W, GPM1, YKL147C, AVT3, YKL097C, CWP2, YKL063C, MSN4, MMO1, PHD1, AIM26, YKL036C, UGP1,
IXR1, YKL031W, YKL030W, MAE1, SFT1, RPL14A, YKR040C, YKR041W, UTH1, SRP40, PTR2, RPL40B, ESL2, PCK1, RPL8B, FPS1, TPO1, KNS1, COX19, RPL15A, YLR030W, TRX1, PDC1, FRE8, RPS0B,
SHM2, REX2, FRS1, RPL22A, RFU1, BUD20, RPL10, YLR076C, ALT1, XDJ1, CCW12, YLR111W, YLR112W, HOG1, YPS1, YPS3, SLS1, YLR140W, RRN5, PUT1, YLR149C-A, STM1, YLR162W, SEC10, RPS31,
RFX1, YLR177W, TFS1, YLR179C, SAM1, TOS4, YLR184W, RPL37A, NDL1, YLR255C, HAP1, RPS30A, MEC3, EXG1, ACO1, RPL38, YLR326W, TMA10, NMA1, RPS25B, NUP2, VRP1, YLR339C, RPP0, DIC1,
YLR349W, ORM2, TAL1, ILV5, ATG33, REH1, RPS29A, BDF1, YLR400W, RPL31B, GAG1, ECM30, DIF1, CAR2, LSM3, MRPL4, RPS1A, YML101C-A, CUE4, RPL6A, TEM1, RPS1B, YML053C, SUR7, TSA1,
YOX1, RPS18B, YML6, RPS17A, PLB1, ADI1, SEC59, SOK2, SPO20, ARA2, ARG80, MCM1, BUB2, AAC1, YMR057C, FET3, NAT4, MOT3, LAF1, YMR103C, YPK2, RPL15B, YMR122C, NCW1, GID8,
YMR135W-A, GAT2, RPL13B, RPS16A, YMR181C, RGM1, MRPL24, YMR193C-A, RPL36A, YMR194C-A, ICY1, CLN1, RRP5, RPS10B, RPL20A, COA6, YMR245W, FAA4, GTO3, HOR7, YMR265C, RSN1, BUL1, DSK2, FCP1,
BXI1, YPT11, RPS19B, RPL18B, WSC2, CAF120, MET2, ALP1, BSC4, LYP1, PDR16, ELA1, SWT21, UBP10, RHO5, RPS3, RIA1, YNL162W-A, RPL42A, CBK1, MPF1, MEP2, ESBP6, NAF1, LEU4,
MET4, PHO23, RPS7B, NST1, RHO2, RPL16B, FKH2, SUN4, HHT2, HHF2, LRO1, NRM1, YGK3, RPL25, RPS19A, RPL18A, MCH4, MDY2, SHR5, ZEO1, ADH1, YOL085C, PHM7, NOP12, RPS15,
RPP2A, PRE6, HRD1, HTZ1, PLB3, HMS1, YOR062C, RPL3, TGL5, YOR082C, WHI5, LPX1, TMA46, ECM3, RKI1, RPS7A, PNS1, GAC1, LAS17, RPS30B, FYV12, SER1, RPL33B, DFR1, YOR292C,
RPS10A, RAX1, YOR302W, CPA1, RPL20B, MIP1, VMA4, TYE7, PYK2, PUT4, CIN1, MSC6, GDS1, RPS12, GDH1, YOR376W, ATG41, RPL36B, GYP5, USV1, FMP40, FLC1, RPL7B, YPL197C, CUP9,
RPL33A, GIP3, ISU1, RPL5, SPO19, CAR1, RPS6A, RLM1, MOT1, RPS9A, RPL21B, ALD6, SUR1, LCL1, SKS1, YPL025C, RMI1, HST2, CIP1, GLN1, VMA13, PUF2, RPL43A, YPR063C, YPR064W,
ROX1, MRL1, TEF1, RPL11A, PRE2, NAT3, RPS23B, ASN1, YPR148C, NCE102, SNR87, BDH2, BDH1, CLN3, CYC3, CDC19, ATS1, FUN30, NTG1, SYN8, DEP1, YAT1, ROX3, RPL32, RPL23A,
HOI1, RPS8A, KTI11, YBL071C, FUI1, PRE7, YBL028C, RPL19B, RRN6, FMT1, SCT1, MNN2, CPP1, ZTA1, FMP23, RPS11B, TEC1, RPL19A, AAC3, YBR085C-A, PRY1, PRY3, ICS3, NET1, GYP6,
YJL043W, MHP1, VPS53, YBR196C-A, YBR219C, COQ21, YDR246W-A, LYS20, IMP21, YGL007C-A, MIN10, SNR17A, YGL188C-A, YHL015W-A, YHR007C-A, YIL046W-A, DPI8, YKL096C-B, RRT15, EMT5, YLR406C-A, YML100W-A, MIN3, CMC4, YMR230W-A,
YMR242W-A, YNL277W-A, YOL038C-A, YOR032W-A, YOR161C-C, SPO24, YBL071C-B, YBR196C-B, YJL077W-B, SUF2, SUP17, SUP61, YGR161W-C, NAG1, RPR1, PLS1

Chip-on-chip (direct evidence; Lavoie 2010, PMID 20231876). Strain S288c. Condition: YPD. Genes bound (241):
TKL2, TEF2, RPS6B, SMP1, NTC20, RPS9B, YBR190W, RPL21A, RPS14A, ARF1, RPL35A, RPL41A, MRX19, ARF2, RPL35B, RPL41B, SRF1, STF1, RPP1B, RPS16B, RPL13A, RXT3, RPL31A, RPS29B, TSR1,
FYV1, AIM7, RPS13, ATO3, EFT2, SYF1, YDR417C, RPS17B, ADA2, UTP6, RPS18A, UGO1, RPL27B, RPL37B, PLM2, MAK10, YEL008W, RPL34A, HMF1, ALD5, RPS24A, AST2, RPS8B, SLX8, RPL23B,
COM2, RPS26B, RPL22B, MIL1, RPL2A, RRT5, QCR6, RPS26A, YGL188C, RPL9A, RRT6, MRM2, RPL1B, MON1, RPS2, VPS73, RPL28, RPL7A, RPL24A, RPL30, RPS25A, MSP1, TIM21, RPL26B, RPL11B,
PIL1, YGR117C, RPS23A, RPL24B, GPC1, RTA1, RPS0A, RPL8A, GUT1, RPS20, HSE1, RPL14B, TDA3, RPL27A, RPS27B, ECM12, RPL42B, CHS7, RPS4B, MNL1, MLP2, RPL40A, RPL16A, CSM2, RPS24B,
RPL34B, MMF1, FAF1, RPL2B, SOP4, RPS14B, RPS22A, RPL39, ATG27, RPL17B, RPS21B, IME1, RPL43B, IBA57, RPS5, RPS4A, YJR146W, PRS1, RPL17A, KDX1, APE2, RPS27A, RPL14A, RPL40B, FPS1,
RPL15A, YLR030W, FRE8, RPS0B, FRS1, RPL22A, BUD20, RPL10, SEC10, RPS31, YLR184W, NEJ1, RPS30A, MEC3, RPL38, YLR326W, RPS25B, YLR334C, YLR339C, GAS2, RPL26A, YLR366W, REH1, RPS29A, RPL31B,
RPS1A, SIR3, VMA6, RPL6B, RPL6A, TCB3, TEM1, RPS1B, RPS18B, YML6, RPS17A, ASC1, SPC24, RPL13B, RPS16A, MRPL24, YMR193C-A, RRP5, RPS10B, ZRC1, RPS19B, RPL18B, YNL179C, RPS3, YNL162W-A,
RPL42A, RPS7B, YNL095C, RPL16B, FKH2, YGK3, RPL25, RPS19A, RPL18A, MCH4, RPS15, RPP2A, RKI1, RPS7A, FYV12, RPL33B, YOR292C, RPS10A, RPL20B, SPS4, MSC6, GDS1, RPS12, MRS6, RPL36B,
GYP5, ETL1, RPL7B, RPL33A, COX11, RPL5, RPS6A, RLM1, MOT1, RPS9A, YPL080C, PUF2, RPL43A, MRL1, TEF1, RPL11A, PRE2, NAT3, RPS23B, SNR87, ROX3, RPL32, RPL23A, HOI1, KTI11,
YBL028C, RPL19B, FMP23, RPS11B, RPL19A, AAC3, SNR17B, MIN10, YHL015W-A, YLR264C-A, SNR189, YLR406C-A, YMR242W-A, YNL067W-B, YBL071C-B, SNR39B

ChIP-exo (direct evidence; Reja 2015, PMID 26385964). Strain S288c. Condition: Strain was grown to OD600 0.8 at 25.C in 500 mL of YPD. Genes bound (78):
RPS6B, RPL41A, RPL35B, RPL13A, RPP1A, RPL4B, RPS13, RPP2B, RPL12B, RPS17B, RPS18A, RPL27B, RPL37B, RPL34A, RPS26B, RPL22B, RPL2A, RPL29, RPL9A, RPS2, RPL28, RPL30, RPS25A, RPL26B, RPL24B,
RPS0A, RPL8A, RPS20, RPL14B, RPS4B, RPS24B, RPS14B, RPL39, RPS5, RPL17A, RPS27A, RPS21A, RPL40B, RPL15A, RPL10, RPS31, RPS30A, RPL38, RPP0, RPS22B, RPS29A, RPL31B, RPS1A, RPL6A, RPS16A,
RPL36A, RPS10B, RPL20A, RPL18B, RPS3, RPL42A, RPS7B, RPL16B, RPL25, RPS19A, RPS15, RPL3, RPS28A, RPS12, RPL1A, RPL7B, RPL33A, RPL5, RPS9A, RPL21B, RPL43A, RPL11A, RPS23B, RPL32, RPL23A,
RPS8A, RPS11B, RPL19A

ChIP-exo (direct evidence; Rossi 2021, PMID 33692541). Strain BY4741. Condition: YPD medium, 25.C. Genes bound (306):
FLO9, TEF2, RPS6B, NTC20, RPS9B, RPL21A, SRO9, GFD2, PGK1, RPS14A, ADH7, AAD3, SSB1, RPL35A, VMA1, RPL41A, MRX19, RPL35B, PPH21, SRF1, RPP1B, RPL13A, RXT3, RPL31A, RPS29B,
TSR1, RPL4B, RPS11A, TPI1, AIM7, RPS13, HTB1, HTA1, ADK1, EFT2, RPL12B, RPS17B, ADA2, RPS18A, UGO1, RPL27B, RPL37B, PLM2, AGE1, API2, RPL12A, MAK10, GLY1, HYP2, MTC7,
MCM3, GCN4, YEL008W, RPL34A, RPS24A, RPS8B, SSA4, RTT105, SPR6, SLX8, RPL23B, RPS26B, ZNF1, RPL22B, MIL1, RPL2A, RRT5, RPL29, RPS26A, RPL9A, RRT6, RPL1B, MON1, RPS2, VPS73,
RPL28, MMS2, RPL7A, RPL24A, RPL30, PMA1, RPS25A, RPL26B, ERG25, RPL11B, YGR117C, RPS23A, BTN2, RPL24B, GPC1, HIP1, TDH3, RPS0A, ENO1, RPL8A, DUR3, RPS20, RPL14B, TDA3, RPL27A,
RPS27B, CUP1-2, RPL42B, CHS7, ENO2, CTR2, RPS4B, MNL1, CSS1, MLP2, RPL40A, RPL16A, CSM2, RPS24B, GPP1, RPL34B, RPL2B, FLO11, SOP4, RPS14B, RPS22A, RPL39, ATG27, RPL17B, HSP150,
